Pathway figure: Non-classical testosterone signalling pathways
Paper: Non-classical actions of testosterone and spermatogenesis. William H. Walker. Philos Trans R Soc Lond B Biol Sci. 2010 May 27;365(1546):1557-1569. PMC2871922, F3

Caption: Non-classical testosterone signalling pathways. Left side: testosterone interacts with the classical AR which then is able to recruit and activate Src, which causes the activation of the EGF receptor via an intracellular pathway. The EGF receptor then activates the MAP kinase cascade most probably through Ras, resulting in the sequential activation of RAF and MEK and then ERK that activates p90-kinase, which is known to phosphorylate CREB on serine 133. As a result, CREB-regulated genes such as lactate dehydrogenase A (LDH-A) and early growth response 1 (EGR1) and CREB can be induced by testosterone. Right side: Testosterone interacts with a receptor in the plasma membrane that has characteristics of a Gq coupled G-protein coupled receptor (GPCR). Phospholipase C (PLC) is activated to cleave PIP2 into IP3 and DAG. Lower concentrations of PIP2 inhibit K+ATP channels causing membrane depolarization and Ca2+ entry via L-type Ca2+ channels.
